EC 3.4.24.71: endothelin-converting enzyme 1 (BRENDA) (part 2 of 3)
Reaction: Hydrolysis of the -Trp21-/-Val- bond in big endothelin to form endothelin 1

Fisk, L.; Nalivaeva, N.N.; Turner, A.J. Regulation of endothelin-converting enzyme-1 expression in human neuroblastoma cells (2006), Exp. Biol. Med., 231, 1048-1053.
Organisms: Homo sapiens, Rattus norvegicus
Protein: isozymes ECE-1a-d [Homo sapiens]
Natural substrates and products: amyloid-beta peptide + H2O -> ? (degradation) [Homo sapiens, Rattus norvegicus]
Inhibitors (-): carbachol and phorbol 12-myristate 13-acetate reduce enzyme expression in neuroblastoma NB7 cells, only isozyme ECE-1c remains detectable, overview [Homo sapiens]; expression of ECE-1 is significantly reduced in the cortex of adult rats after 15 mins of global ischemia, and is also significantly reduced in the striatum of rats subjected to prenatal hypoxia [Rattus norvegicus]
Localisation: membrane [Homo sapiens, Rattus norvegicus]
Source tissue: brain (analysis of the levels of ECE-1 expression and distribution under normal and pathologic conditions of Alzheimer disease, overview) [Homo sapiens, Rattus norvegicus]; expression of ECE-1 is significantly reduced in the cortex of adult rats after 15 mins of global ischemia, and is also significantly reduced in the striatum of rats subjected to prenatal hypoxia [Rattus norvegicus]; NB7 cell [Homo sapiens]; neuroblastoma cell (primary) [Homo sapiens]
Names used: ECE-1 [Homo sapiens, Rattus norvegicus]

Dawson, L.A.; Maitland, N.J.; Berry, P.; Turner, A.J.; Usmani, B.A. Expression and localization of endothelin-converting enzyme-1 in human prostate cancer (2006), Exp. Biol. Med., 231, 1106-1110.
Organisms: Homo sapiens
Protein: isozymes ECE-1a, ECE-1b, ECE-1c, and ECE-1d
Localisation: cell surface (isozyme ECE-1c); cytosol (isozyme ECE-1b)
Source tissue: DU-145 cell (expression and localization of the ECE-1 isozymes, overview); LNCaP cell (expression and localization of the ECE-1 isozymes, overview); P4E6 cell (expression and localization of the ECE-1 isozymes, overview); PC-3 cell (expression and localization of the ECE-1 isozymes, overview); PNT-1A cell (expression and localization of the ECE-1 isozymes, overview); PNT2-C2 cell (expression and localization of the ECE-1 isozymes, overview); prostate carcinoma cell (primary cells derived from malignant tissue from radical prostatectomies, expression and localization of the ECE-1 isozymes, overview, upregulation of the isozyme ECE-1c); prostate gland (primary cells derived from benign tissue from radical prostatectomies, expression and localization of the ECE-1 isozymes, overview)
Names used: ECE-1; endothelin converting enzyme-1

Jafri, F.; Ergul, A. Phosphorylation of endothelin converting enzyme-1 isoforms: relevance to subcellular localization (2006), Exp. Biol. Med., 231, 713-717.
Organisms: Homo sapiens
Protein: 4 isozymes ECE-1a-d
Metals and ions: metalloenzyme
Localisation: Golgi apparatus (isozymes ECE-1a and ECE-1c); lysosome (isozyme ECE-1b); maintenance of cells in high glucose at 25 mM promotes relocalization of ECE-1a from the membrane to the intracellular compartment, mechanism, overview, phosphorylation might play an important role in the regulation of intracellular trafficking of ECE-1 subisoforms; nuclear membrane (ECE-1a but not ECE-1b co-localizes with nuclear membrane markers); plasma membrane (isozymes ECE-1a and ECE-1c)
Post-translational modification: phosphoprotein (the isozymes contain a different number of putative phosphorylation sites for protein kinase C and protein kinase A in the amino-terminal region, stimulation of phosphorylation by phorbol myristate acetate, inhibition by calphostin C, phosphorylation might play an important role in the regulation of intracellular trafficking of ECE-1 subisoforms)
Names used: ECE-1; endothelin converting enzyme-1

Hunter, A.R.; Turner, A.J. Expression and localization of endothelin-converting enzyme-1 isoforms in human endothelial cells (2006), Exp. Biol. Med., 231, 718-722.
Organisms: Homo sapiens
Protein: isozymes ECE-1a-d
Natural substrates and products: big endothelin + H2O -> endothelin + ? (ECE-1 is a membrane-bound metalloprotease responsible for production of vasoactive endothelin-1 from inactive big ET-1)
Substrates and products: big endothelin + H2O -> endothelin + ? (activation)
Metals and ions: ECE-1 is a membrane-bound metalloprotease
Localisation: membrane (ECE-1 is a membrane-bound metalloprotease); nucleus (isozyme ECE-1a co-localizes with nucleolin)
Source tissue: EAhy 926 cell (expression of isozymes ECE-1a-d); isozyme expression and distribution analysis, overview; umbilical vein endothelial cell (primary, expression of isozymes ECE-1a-d)
Names used: ECE-1; endothelin-converting enzyme-1

Klipper, E.; Levy, N.; Gilboa, T.; Muller, L.; Meidan, R. Identification of a novel alternatively spliced variant endothelin converting enzyme-1 lacking a transmembrane domain (2006), Exp. Biol. Med., 231, 723-728.
Organisms: Homo sapiens
Localisation: membrane (ECE-1 is a type II membrane protein); the isozymes contain a signal peptide
Source tissue: HEK-293 cell
Post-translational modification: glycoprotein (isozyme ECE-1d and ECE-1e are deglycosylated by PNGase F, the truncated variant ECE-1sv, lacking the signal peptide, is not glycosylated)
Cloning: isozyme genetic structure, overview, expression of wild-type isozyme ECE-1d and of truncated variant ECE-1sv lacking the signal peptide, expression analysis of isozymes and splicing variants, overview
Names used: ECE-1; endothelin converting enzyme-1

Jackson, C.D.; Barnes, K.; Homer-Vanniasinkam, S.; Turner, A.J. Expression and localization of human endothelin-converting enzyme-1 isoforms in symptomatic atherosclerotic disease and saphenous vein (2006), Exp. Biol. Med., 231, 794-801.
Organisms: Homo sapiens
Protein: isozymes ECE-1a-d
Natural substrates and products: big endothelin-1 + H2O -> endothelin + ? (ECE-1 is a critical enzyme in the production of the potent vasoconstrictor peptide endothelin, ET-1)
Substrates and products: big endothelin-1 + H2O -> endothelin + ? (activation)
Localisation: expression and localization of ECE-1 isozymes in symptomatic atherosclerotic disease and saphenous vein, overview
Source tissue: aorta (determination of enzyme expression by immunohistochemical analysis on atherosclerotic and nonatherosclerotic vascular tissue using a combination of ECE-1 isoform-specific antibodies, distinct expression patterns for ECE-1a and ECE-1c, overview); macrophage (from blood, determination of enzyme expression by immunohistochemical analysis using a combination of ECE-1 isoform-specific antibodies, expression of isozymes ECE-1a and ECE-1c); smooth muscle cell (aortic, determination of enzyme expression by immunohistochemical analysis using a combination of ECE-1 isoform-specific antibodies, expression of isozyme ECE-1a)
Names used: ECE-1; endothelin converting enzyme-1

Kuruppu, S.; Reeve, S.; Ian Smith, A. Characterisation of endothelin converting enzyme-1 shedding from endothelial cells (2007), FEBS Lett., 581, 4501-4506.
Organisms: Homo sapiens
Natural substrates and products: big endothelin-1 + H2O -> endothelin-1 + ? (activation)
Substrates and products: (7-methoxy-coumarin-4-yl)acetyl-Arg-Pro-Pro-Gly-Phe-Ser-Ala-Phe-Lys(2,4-dinitrophenyl) + H2O -> ? (fluorogenic substrate)
Metals and ions: Ca2+ (metalloprotease)
Inhibitors (-): phosphoramidon; thiorphan
Localisation: cell surface (ECE-1 shedding from the surface of endothelial cells); extracellular; membrane; soluble
Source tissue: umbilical vein endothelial cell (ECE-1 is secreted to the medium, ECE-1 shedding from the surface of endothelial cells)
pH optimum: 7.4 (assay at)
Temperature optimum: 37 °C (assay at)
Names used: ECE-1; endothelin-converting enzyme-1

Massai, L.; Volpi, N.; Carbotti, P.; Fruschelli, M.; Mencarelli, M.; Pecorelli, A.; Muscettola, M.; Agliano, M.; Alessandrini, C.; Grasso, G. Endothelin-1 and endothelin-converting enzyme-1 in human granulomatous pathology of eyelid: an immunohistochemical and in situ hybridization study in chalazia (2007), Histol. Histopathol., 22, 1343-1354.
Organisms: Homo sapiens
Natural substrates and products: the enzyme is involved in chalizia, a granulomatous lesions of the eyelid
Source tissue: eyelid (enzyme expression in chalizia in meibomian adenomers, conjunctival epithelium, tarsal mucous glands, and in inflammatory cells, immunohistochemic analysis, overview)
Names used: ECE-1; endothelin-converting enzyme-1

Eckman, E.A.; Adams, S.K.; Troendle, F.J.; Stodola, B.A.; Kahn, M.A.; Fauq, A.H.; Xiao, H.D.; Bernstein, K.E.; Eckman, C.B. Regulation of steady-state beta-amyloid levels in the brain by neprilysin and endothelin-converting enzyme but not angiotensin-converting enzyme (2006), J. Biol. Chem., 281, 30471-30478.
Organisms: Mus musculus
Natural substrates and products: amyloid-beta peptide + H2O -> ? (degradation); endothelin-converting enzyme function as vasopeptidase
Inhibitors (-): CGS 26303; CGS 26393 (slight inhibition); CGS 35066; CGS 35339
Source tissue: brain
Variants: dual neprilysin/ECE knock-out mice show additive effects on amyloid-beta peptide accumulation, overview
Application: drug development (the enzyme is a target for drug design in cardiovascular disease)
Names used: ECE

Padilla, B.E.; Cottrell, G.S.; Roosterman, D.; Pikios, S.; Muller, L.; Steinhoff, M.; Bunnett, N.W. Endothelin-converting enzyme-1 regulates endosomal sorting of calcitonin receptor-like receptor and beta-arrestins (2007), J. Cell Biol., 179, 981-997.
Organisms: Homo sapiens
Protein: 4 isoforms of endothelin-converting enzyme-1, ECE-1a-d
Natural substrates and products: angiotensin-I + H2O -> ? (degradation, no activity with angiotensin-II); bradykinin + H2O -> ? (degradation); calcitonin gene-related peptide + H2O -> ? (degradation, co-internalization with ECE-1 into early endosomes, calcitonin gene-related peptide degradation promotes CLR/RAMP1 recycling and beta-arrestin2 redistribution into the cytosol, ECE-1 inhibition or knockdown traps CLR/RAMP1 and beta-arrestin2 in endosomes and inhibits CLR/RAMP1 recycling and resensitization, whereas ECE-1 overexpression has the opposite effect, mechanism, overview); isoforms of endothelin-converting enzyme-1, ECE-1a-d, are present in early endosomes, where they degrade neuropeptides and regulate post-endocytic sorting of receptors, ECE-1 does not regulate either the resensitization of receptors for peptides that are not ECE-1 substrates, e.g. angiotensin II, or the recycling of the bradykinin B2 receptor, which transiently interacts with beta-arrestins
Substrates and products: calcitonin gene-related peptide + H2O -> ? (degradation)
Metals and ions: ECE-1 is a metallo-endopeptidase
Localisation: endosome (early); membrane (endosomal); plasma membrane
Source tissue: brain
Variants: ECE-1 inhibition or knockdown traps CLR/RAMP1 and beta-arrestin2 in endosomes and inhibits CLR/RAMP1 recycling and resensitization, whereas ECE-1 overexpression has the opposite effect, overview
Cloning: overexpression of GFP-tagged isozymes in HEK cell endosomes, subcellular localization, overview
Names used: ECE-1; endothelin-converting enzyme-1

Suekane, T.; Ikura, Y.; Arimoto, J.; Nakagawa, M.; Kitabayashi, C.; Naruko, T.; Watanabe, T.; Fujiwara, Y.; Oshitani, N.; Maeda, K.; Tanzawa, K.; Hirakawa, K.; Arakawa, T.; Ueda, M. Enhanced expressions of endothelin-converting enzyme and endothelin receptors in human colonic tissues of Crohns disease (2008), J. Clin. Biochem. Nutr., 42, 126-132.
Organisms: Homo sapiens
Natural substrates and products: big endothelin + H2O -> endothelin + ? (activation)
Source tissue: colon (from healthy persons and from patients with Crohn's disease, enzyme expression anaylsis in different samples, healthy tissue shows enzyme expression mainly in the muscular layer and the vasculature, while in Crohn'sdisease colonic tissue, the enzyme is found at inflammatory sites and fibrotic tissue, overview)
Names used: ECE-1; endothelin-converting enzyme-1

Hyndman, K.A.; Evans, D.H. Endothelin and endothelin converting enzyme-1 in the fish gill: evolutionary and physiological perspectives (2007), J. Exp. Biol., 210, 4286-4297.
Organisms: Fundulus heteroclitus
Protein: A7LFV6 (killifish)
Natural substrates and products: proendothelin-1 + H2O -> endothelin + ? (activation)
Activators (+): enzyme expression is twofold increased during transfer from seawater to freshwater, and sixfold during transfer from freshwater to seawater, while chronic exposure to fresh- or seawater has no effet on the enzyme, overview
Source tissue: gill; ECE1 is ubiquitously expressed in killifish
Cloning: DNA and amino acid sequence determination and anaylsis, phylogenetic analysis
Names used: ECE1; endothelin converting enzyme-1

Iwase, A.; Ando, H.; Nagasaka, T.; Goto, M.; Harata, T.; Kikkawa, F. Distribution of endothelin-converting enzyme-1 and neutral endopeptidase in human endometrium (2007), J. Histochem. Cytochem., 55, 1229-1235.
Organisms: Homo sapiens
Natural substrates and products: big endothelin-1 + H2O -> endothelin-1 + ? (activation)
Source tissue: endometrium (enzyme distribution in the endometrium during different developmental phases, the enzyme expression varies during the menstrual cycle, epithelial cell, overview); epithelial cell (endometrial, primary cell culture)
Names used: ECE-1; endothelin-converting enzyme-1

Shirai, N.; Naruko, T.; Ohsawa, M.; Ikura, Y.; Sugama, Y.; Hirayama, M.; Kitabayashi, C.; Ehara, S.; Inoue, T.; Itoh, A.; Haze, K.; Tanzawa, K.; Yoshiyama, M.; Yoshikawa, J.; Ueda, M. Expression of endothelin-converting enzyme, endothelin-1 and endothelin receptors at the site of percutaneous coronary intervention in humans (2006), J. Hypertens., 24, 711-721.
Organisms: Homo sapiens
Natural substrates and products: the enzyme catalyzes the final step in endothelin processing
Source tissue: heart (quantitative immunohistochemic analysis of enzyme distribution in autopsy specimen of post-percutaneous coronary intervention, PCI, sites and restenotic sites, the enzyme is detectable in the first 3 months after PCI, overview)
Names used: ECE; Endothelin-converting enzyme

Khamaisi, M.; Raz, I.; Shilo, V.; Shina, A.; Rosenberger, C.; Dahan, R.; Abassi, Z.; Meidan, R.; Lecht, S.; Heyman, S.N. Diabetes and radiocontrast media increase endothelin converting enzyme-1 in the kidney (2008), Kidney Int., 74, 91-100.
Organisms: Rattus norvegicus
Protein: healthy and streptozotocin-induced diabetic rats
Natural substrates and products: preproendothelin-1 + H2O -> endothelin-1 + ?
Activators (+): diabetes and radiocontrast media increase medullary, but not cortical endothelin converting enzyme-1 content in the kidney, in vivo, the induction of diabetes or the administration of contrast media rises the enzyme activity 4-5fold, but 15fold when diabetic rats are given contrast media, the in vitro activity is increased 3-4fold, overview
Source tissue: kidney (medulla and cortex, expression analysis after enzyme induction, overview)
Names used: ECE-1; endothelin-converting enzyme-1

Daray, F.M.; Colombo, J.R.; Kibrik, J.R.; Errasti, A.E.; Pelorosso, F.G.; Nowak, W.; Cracowski, J.L.; Rothlin, R.P. Involvement of endothelial thromboxane A2 in the vasoconstrictor response induced by 15-E2t-isoprostane in isolated human umbilical vein (2006), Naunyn Schmiedebergs Arch. Pharmacol., 373, 367-375.
Organisms: Homo sapiens
Natural substrates and products: big endothelin-1 + H2O -> endothelin-1 + ? (short-term endothelin-1 release is not involved in the isometric tension in response to different agonists, e.g. 15-E2t-IsoP, of human umbilical vein ring with or without endothelium, overview)
Substrates and products: big endothelin-1 + H2O -> endothelin-1 + ? (activation)
Inhibitors (-): phosphoramidon
Source tissue: umbilical vein endothelial cell

Buehler, K.; Ufer, M.; Mueller-Marbach, A.; Brinkmann, U.; Laule, M.; Stangl, V.; Roots, I.; Stangl, K.; Cascorbi, I. Risk of coronary artery disease as influenced by variants of the human endothelin and endothelin-converting enzyme genes (2007), Pharmacogenet. Genomics, 17, 77-83.
Organisms: Homo sapiens
Natural substrates and products: the enzyme plays a crucial role in the regulation of vascular tone and endothelial function
Metals and ions: metalloendopeptidase
Source tissue: heart
Variants: K198N (naturally occuring polymorphism, the mutant shows impaired function); the ECE encoding gene shows polymorphisms, genotyping, overview
Cloning: DNA and amino acid sequence determination and anaylsis, genotyping, the ECE encoding gene shows several single nucleotide polymorphisms, overview
Names used: ECE-1; endothelin-converting enzyme-1

Choi, D.S.; Wang, D.; Yu, G.Q.; Zhu, G.; Kharazia, V.N.; Paredes, J.P.; Chang, W.S.; Deitchman, J.K.; Mucke, L.; Messing, R.O. PKCepsilon increases endothelin converting enzyme activity and reduces amyloid plaque pathology in transgenic mice (2006), Proc. Natl. Acad. Sci. USA, 103, 8215-8220.
Organisms: Homo sapiens, Mus musculus
Natural substrates and products: big endothelin + H2O -> endothelin + ? [Homo sapiens]; big endothelin + H2O -> endothelin + ? (PKCepsilon regulates the expression of ECE-1 in the brain) [Mus musculus]
Substrates and products: amyloid-beta peptide + H2O -> amyloid-beta peptide + ? (protein kinase C epsilon, PKCepsilon, stimulates the amyloid-beta peptide degradation by ECE-1 in mice leading to a decrease in plaque-associated astrocytosis and dystrophic neurites, overview) [Mus musculus]; big endothelin + H2O -> endothelin + ? [Mus musculus]
Metals and ions: Zn2+ (ECE-1 is a type II membrane zinc metalloprotease) [Mus musculus, Homo sapiens]
Activators (+): protein kinase C epsilon, PKCepsilon, stimulates ECE-1 activity, overview [Homo sapiens]; protein kinase C epsilon, PKCepsilon, stimulates the amyloid-beta peptide degradation by ECE-1 in transgenic mice, overview [Mus musculus]
Localisation: membrane (ECE-1 is a type II membrane zinc metalloprotease) [Mus musculus, Homo sapiens]
Source tissue: astrocyte [Mus musculus]; brain (PKCepsilon regulates the expression of ECE-1 in the brain) [Mus musculus]; cerebellum [Mus musculus]; neuron [Mus musculus]; Purkinje cell (cerebellar) [Mus musculus]; pyramidal neuron (hippocampal and neocortical) [Mus musculus]; umbilical vein endothelial cell [Homo sapiens]; vascular endothelial cell [Mus musculus]
Variants: construction of transgenic mice overexpressing human amyloid-beta peptide and protein kinase C epsilon, overview, increased ECE activity in PKCepsilon-transfected EA.hy926 cells [Mus musculus]; increased ECE activity in PKCepsilon-transfected EA.hy926 cells [Homo sapiens]
pH optimum: 6.8 (assay at) [Mus musculus, Homo sapiens]
Temperature optimum: 37 °C (assay at) [Mus musculus, Homo sapiens]
Names used: ECE-1 [Mus musculus, Homo sapiens]; endothelin-converting enzyme-1 [Mus musculus, Homo sapiens]

Khimji, A.K.; Shao, R.; Rockey, D.C. Divergent transforming growth factor-beta signaling in hepatic stellate cells after liver injury: functional effects on ECE-1 regulation (2008), Am. J. Pathol., 173, 716-727.
Organisms: Rattus norvegicus
Protein: Sprague-Dawley rat
Natural substrates and products: big endothelin-1 + H2O -> endothelin-1 + ?
Source tissue: stellate cell (ECE-1 protein level in stellate cell from bile duct ligation-injured liver is increased twofold compared to those in normal stellate cell, ECE-1 protein is also up-regulated in cell from CCl4-injured liver and culture-activated stellate cell. Exposure of stellate cell from injured livers to TGF-betaincreases ECE-1 expression)
Names used: ECE-1; endothelin-converting enzyme-1

Keeble, J.E. Re-sensitization of neuropeptide receptors: should we stop the recycling? (2009), Br. J. Pharmacol., 156, 728-729.
Organisms: Homo sapiens
Reaction and mechanism: Hydrolysis of the -Trp21-/-Val- bond in big endothelin to form endothelin 1 (ECE-1 promotes the recycling and re-sensitization of NK1 receptors, by degrading endocytosed substance P in endothelial cell endosomes. ECE-1 promotes CGRP and somatostatin receptor recycling)
Natural substrates and products: amyloid-beta peptide + H2O -> ?; big endothelin-1 + H2O -> endothelin-1 + ?; bradykinin + H2O -> ?; Substance P + H2O -> ?
Localisation: endosome
Source tissue: endothelial cell (ECE-1 is very abundant)
Application: drug development (ECE-1 is a potential target for the treatment of Alzheimers disease based on its role in amyloid-beta peptide degradation); drug development (Inhibition of endothelin-1 production by ECE-1 is a promising target for the treatment of cardiovascular disease, but lack of substrate specificity is disadvantageous since inhibition of ECE-1 has impact on other pathways too)
Names used: ECE-1; endothelin-converting enzyme 1

Cattaruzza, F.; Cottrell, G.S.; Vaksman, N.; Bunnett, N.W. Endothelin-converting enzyme 1 promotes re-sensitization of neurokinin 1 receptor-dependent neurogenic inflammation (2009), Br. J. Pharmacol., 156, 730-739.
Organisms: Homo sapiens, Rattus norvegicus
Reaction and mechanism: Hydrolysis of the -Trp21-/-Val- bond in big endothelin to form endothelin 1 (ECE-1 regulates re-sensitization of substance P signalling in HMEC-1-NK1 receptor cells) [Homo sapiens]
Inhibitors (-): 4-chloro-N-(((4-cyano-3-methyl-1-phenyl-1H-pyrazol-5-yl)amino)carbonyl)benzenesulfonamide [Homo sapiens, Rattus norvegicus]
Source tissue: ear (ECE-1 promotes re-sensitization of SP-induced inflammation) [Rattus norvegicus]; HMEC-1 cell [Homo sapiens]; skin (dorsal skin, ECE-1 promotes re-sensitization of SP-induced inflammation) [Rattus norvegicus]; urinary bladder (ECE-1 promotes re-sensitization of SP-induced inflammation) [Rattus norvegicus]
Cloning: ECE-1 is endogenously expressed in HMEC-1 cells (RT-PCR, immunofluorescence) [Homo sapiens]
Names used: endothelin-converting enzyme 1 (ECE-1) [Homo sapiens, Rattus norvegicus]

Rayhman, O.; Klipper, E.; Muller, L.; Davidson, B.; Reich, R.; Meidan, R. Small interfering RNA molecules targeting endothelin-converting enzyme-1 inhibit endothelin-1 synthesis and the invasive phenotype of ovarian carcinoma cells (2008), Cancer Res., 68, 9265-9273.
Organisms: Homo sapiens
Natural substrates and products: big endothelin-1 + H2O -> endothelin-1 + ?
Inhibitors (-): RNAi-induced knockdown of ECE-1 reduces ECE-1 mRNA and protein levels leading to 80% to 90% inhibition of endothelin-1 secretion by the ovarian carcinoma cells, analysation of cell's behaviour and effect on the cancer
Source tissue: ES-2 cell; OVCAR-3 cell
Cloning: expression of ECE-1 is significantly higher in the solid tumors compared with effusions
Application: drug development (ECE-1 silencing (RNAi) may be a promising ovarian carcinoma anticancer therapy)
Names used: ECE-1; endothelin-converting enzyme-1

Peltonen, T.; Taskinen, P.; Naepaenkangas, J.; Leskinen, H.; Ohtonen, P.; Soini, Y.; Juvonen, T.; Satta, J.; Vuolteenaho, O.; Ruskoaho, H. Increase in tissue endothelin-1 and ETA receptor levels in human aortic valve stenosis (2009), Eur. Heart J., 30, 242-249.
Organisms: Homo sapiens
Source tissue: aortic valve; endothelial cell (of aortic valve)
Cloning: ECE-1 mRNA level is 42% lower in stenotic valves
Names used: ECE-1; endothelin-converting enzyme-1

Lee, S.; Carter, P.R.; Watts, M.N.; Bao, J.R.; Harris, N.R. Effects of the endothelin-converting enzyme inhibitor SM-19712 in a mouse model of dextran sodium sulfate-induced colitis (2009), Inflamm. Bowel Dis., 15, 1007-1013.
Organisms: Mus musculus, Mus musculus C57BL/6
Protein: C57BL/6 [Mus musculus, Mus musculus C57BL/6]
Specific activity: RNAi experiment: premature delivery in mouse can be controlled by hydrodynamic transfection with ECE-1 RNAi [Mus musculus]
Source tissue: placenta (elevated ECE-1 expression level when developing lipopolysaccharide-induced premature delivery (Western blot)) [Mus musculus]; uterus (elevated ECE-1 expression level when developing lipopolysaccharide-induced premature delivery (Western blot)) [Mus musculus]
Application: medicine (ECE-1 is a potential target for RNAi in order to prevent premature delivery) [Mus musculus]
Names used: ECE-1 [Mus musculus]; endothelin-converting enzyme-1 [Mus musculus]

Martinez-Miguel, P.; Raoch, V.; Zaragoza, C.; Valdivielso, J.M.; Rodriguez-Puyol, M.; Rodriguez-Puyol, D.; Lopez-Ongil, S. Endothelin-converting enzyme-1 increases in atherosclerotic mice: potential role of oxidized low density lipoproteins (2009), J. Lipid Res., 50, 364-375.
Organisms: Bos taurus, Homo sapiens, Mus musculus, Mus musculus C57/BL6J
Protein: C57BL/6J [Mus musculus, Mus musculus C57/BL6J]
Inhibitors (-): FR-901533 [Mus musculus]
Source tissue: aorta (increased ECE-1 protein content (immunohistochemistry, immunoblot) and mRNA expression (Northern blot) in apolipoprotein E-deficient mouse) [Mus musculus]; aortic endothelial cell (treatment with oxidized-low density lipoproteins results in increased ECE-1 protein content, mRNA expression and promotor activity) [Bos taurus]; heart (no increased ECE-1 protein content (immunohistochemistry, immunoblot) and mRNA expression (Northern blot) in apolipoprotein E-deficient mouse) [Mus musculus]; kidney (increased ECE-1 protein content (immunohistochemistry, immunoblot) and mRNA expression (Northern blot) in apolipoprotein E-deficient mouse) [Mus musculus]; lung (increased ECE-1 protein content (immunohistochemistry, immunoblot) and mRNA expression (Northern blot) in apolipoprotein E-deficient mouse) [Mus musculus]; peripheral blood mononuclear cell (increased ECE-1 content in hypercholesterolemic patients) [Homo sapiens]
Cloning: generation of apolipoprotein E-deficient mouse from strain C57BL/6J [Mus musculus]
Names used: ECE-1 [Mus musculus, Homo sapiens, Bos taurus]; endothelin-converting-enzyme-1 [Mus musculus, Homo sapiens, Bos taurus]

Schulz, H.; Dale, G.E.; Karimi-Nejad, Y.; Oefner, C. Structure of human endothelin-converting enzyme I complexed with phosphoramidon (2009), J. Mol. Biol., 385, 178-187.
Organisms: Homo sapiens
Protein: ECE1 (P42892)
Natural substrates and products: big endothelin-1 + H2O -> endothelin-1 + ?
Metals and ions: Zn2+ (binding site is located in the C-terminal domain and is close to the inner surface of the protein, coordinated in an approximately tetrahedral geometry, involving the side chains of the residues His607, His611, and Glu667)
Inhibitors (-): N-(alpha-L-rhamnopyranosyl-oxyhydroxy-phosphinyl)-L-Leu-L-Trp (mechanism of inhibitor binding analysed (cocrystallization))
Post-translational modification: intra-molecular disulfide bond formed by C428 (homodimer)
Variants: C428S (mutant of monomeric form)
Subunits: homodimer (forms in vivo, intra-molecular disulfide bond formed by C428, here crystallisation of monomeric mutant (extracellular domain, residues 90-770))
Molecular weight: 78000 Da (crystallization, 680 residues of monomeric enzyme (extracellular domain, residues 90-770))
Crystal structure: cocrystallization of C428S mutant of monomeric form (extracellular domain, residues 90-770) with inhibitor N-(alpha-L-rhamnopyranosyl-oxyhydroxy-phosphinyl)-L-Leu-L-Trp
Cloning: extracellular domain of monomeric human ECE-1 (C428S) mutant (Q90-W770) is amplified by PCR and produced recombinantly in Escherichia coli (inclusion bodies)
Purification: cell rupture by lysozyme and continuous cell disrupter, washing of insoluble pellet
Renaturation: inclusion bodies solubilized in Tris-HCl, urea, beta-mercaptoethanol, dithiotreithol, glutathione, glycine
Names used: ECE-1; endothelin-converting enzyme I

Cerdeira, A.S.; Bras-Silva, C.; Leite-Moreira, A.F. Endothelin-converting enzyme inhibitors: their application in cardiovascular diseases (2008), Rev. Port. Cardiol., 27, 385-408.
Organisms: Bos taurus, Cavia sp., Homo sapiens, Rattus norvegicus, Sus scrofa
Metals and ions: Zn2+ [Homo sapiens, Rattus norvegicus, Sus scrofa, Cavia sp.]
Inhibitors (-): CGS 26303 (synthetic inhibitor, ECE-1/NEP inhibitor) [Homo sapiens, Sus scrofa]; CGS 26582 (synthetic inhibitor, ECE/NEP/ACE inhibitor) [Sus scrofa]; CGS 34043 (synthetic inhibitor, ECE-1/NEP inhibitor) [Homo sapiens]; CGS 34226 (synthetic inhibitor, ECE-1/NEP inhibitor) [Homo sapiens]; CGS 35066 (synthetic inhibitor, selective ECE-1 inhibitor) [Homo sapiens]; CGS 35601 (synthetic inhibitor, ECE/NEP/ACE inhibitor) [Homo sapiens]; N-(alpha-rhamnopyranosyloxyhydroxyphosphinyl)-Leu-Trp (phosphoramidon, synthetic inhibitor, ECE-1/NEP inhibitor) [Sus scrofa]; RO 67-7447 (synthetic inhibitor, selective ECE-1 inhibitor) [Rattus norvegicus]; SCH 54470 (synthetic inhibitor, ECE/NEP/ACE inhibitor) [Cavia sp.]; SLV-306 (KC-12792, synthetic inhibitor, ECE-1/NEP inhibitor, clinical trial for treatment of arterial hypertension and heart failure in human) [Homo sapiens]; SM-19712 (synthetic inhibitor, selective ECE-1 inhibitor) [Sus scrofa]; WS-79089B (natural inhibitor, selective ECE-1 inhibitor) [Bos taurus]; WS75624A (natural inhibitor, selective ECE-1 inhibitor) [Bos taurus]; WS79089A (natural inhibitor, selective ECE-1 inhibitor) [Bos taurus]; WS79089C (natural inhibitor, selective ECE-1 inhibitor) [Bos taurus]
IC50: 0.0000012 mM for RO 67-7447 [Rattus norvegicus]; 0.0000058 mM for CGS 34043 (human recombinant ECE-1 overexpressed in CHO cells) [Homo sapiens]; 0.000011 mM for CGS 34226 (human recombinant ECE-1 overexpressed in CHO cells) [Homo sapiens]; 0.000017 mM for CGS 26303 (optimized form of inhibitor, human recombinant ECE-1 overexpressed in CHO cells) [Homo sapiens]; 0.000022 mM for CGS 35066 (COS-1 cell membrane with overexpression of human ECE-1) [Homo sapiens]; 0.000042 mM for SM-19712 (in vitro result, in vivo potency is lower than expected compared to in vitro result) [Sus scrofa]; 0.000055 mM for CGS 35601 [Homo sapiens]; 0.00008 mM for SCH 54470 [Cavia sp.]; 0.00014 mM for WS-79089B [Bos taurus]; 0.00062 mM for CGS 26582 [Sus scrofa]; 0.00073 mM for WS79089A [Bos taurus]; 0.0011 mM for CGS 26303 (long-active in vivo) [Sus scrofa]; 0.00342 mM for WS79089C [Bos taurus]; 0.0035 mM for N-(alpha-rhamnopyranosyloxyhydroxyphosphinyl)-Leu-Trp (potency varies with pH of medium) [Sus scrofa]
Source tissue: aortic endothelial cell [Sus scrofa]; carotid artery endothelial cell [Bos taurus]; kidney [Rattus norvegicus]; left ventricle [Rattus norvegicus]; pleura [Cavia sp.]
Cloning: COS-1 cell membrane with overexpression of human ECE-1 [Homo sapiens, Sus scrofa]
Application: medicine (analysis of effect of various ECE inhibitors in myocardial infarction, pulmonary hypertension, arterial hypertension. Overview is given on human studies) [Homo sapiens]
Names used: ECE-1 [Homo sapiens, Rattus norvegicus, Sus scrofa, Bos taurus, Cavia sp.]; endothelin-converting enzyme-1 [Homo sapiens, Rattus norvegicus, Sus scrofa, Bos taurus, Cavia sp.]

Cottrell, G.S.; Padilla, B.E.; Amadesi, S.; Poole, D.P.; Murphy, J.E.; Hardt, M.; Roosterman, D.; Steinhoff, M.; Bunnett, N.W. Endosomal endothelin-converting enzyme-1: a regulator of beta-arrestin-dependent ERK signaling (2009), J. Biol. Chem., 284, 22411-22425.
Organisms: Homo sapiens, Mus musculus, Rattus norvegicus
Protein: male C57Bl6 mice [Mus musculus]; male sprague-dawley rats [Rattus norvegicus]
Natural substrates and products: big endothelin + H2O -> endothelin-1 + ? [Mus musculus, Homo sapiens, Rattus norvegicus]; ECE-1 and endosomal acidification regulate the duration of substance P-induced ERK2 activation [Homo sapiens]; endothelin-converting enzyme-1 degrades substance P in early endosomes of epithelial cells and neurons to destabilize the endosomal mitogen-activated protein kinase signalosome and terminate signaling [Mus musculus, Rattus norvegicus]
Metals and ions: Zn2+ (dependent on) [Mus musculus, Homo sapiens, Rattus norvegicus]
Inhibitors (-): ECE-1 inhibition causes endosomal retention of the substance P neurokinin 1 receptor, beta-arrestins, and Src, resulting in markedly sustained ERK2 activation in the cytosol and nucleus. ECE-1 inhibition also enhances substance P-induced expression and phosphorylation of the nuclear death receptor Nur77, resulting in cell death [Homo sapiens, Rattus norvegicus]; SM-19712 (a specific ECE-1 inhibitor. SM-191712 causes sustained ERK2 activation in cytosolic and nuclear fractions after substance P removal) [Homo sapiens, Mus musculus, Rattus norvegicus]
Function: malfunction (ECE-1 inhibition causes endosomal retention of the substance P neurokinin 1 receptor, beta-arrestins, and Src, resulting in markedly sustained ERK2 activation in the cytosol and nucleus, whereas ECE-1 overexpression attenuates ERK2 activation. ECE-1 inhibition also enhances substance P-induced expression and phosphorylation of the nuclear death receptor Nur77, resulting in cell death) [Homo sapiens]; malfunction (ECE-1 inhibition causes endosomal retention of the substance P neurokinin 1 receptor, beta-arrestins, and Src, resulting in markedly sustained ERK2 activation in the cytosol and nucleus. ECE-1 inhibition also enhances substance P-induced expression and phosphorylation of the nuclear death receptor Nur77, resulting in cell death) [Rattus norvegicus]; metabolism (regulation of neuropeptide signaling at the cell surface involving ECE-1, detailed overview) [Mus musculus, Homo sapiens, Rattus norvegicus]; physiological function (ECE-1 regulates the duration and subcellular location of substance P-induced, beta-arrestin-dependent ERK activation, overview) [Mus musculus, Homo sapiens, Rattus norvegicus]
Localisation: cytosol [Mus musculus, Homo sapiens, Rattus norvegicus]; endosome [Mus musculus, Homo sapiens, Rattus norvegicus]; nucleus [Mus musculus, Homo sapiens, Rattus norvegicus]
Variants: ECE-1 overexpression attenuates ERK2 activation [Homo sapiens]
Cloning: GFP-tagged ECE-1 overexpression in HEK-293 cells [Homo sapiens]
Names used: ECE-1 [Mus musculus, Homo sapiens, Rattus norvegicus]